The pheromone response pathway in fungi
Fungal Sex and Pathogenesis. Geraldine Butler. Clin Microbiol Rev. 2010 Jan;23(1):140-159. PMC2806657, F5

The pheromone response pathway in fungi. The pathway in S. cerevisiae is shown; there are differences in other fungi, but the core MAP kinase pathway is conserved. Genes in which disruptions affect virulence of human pathogens are indicated.

Automatic matches of the figure's words to Homo sapiens gene names (unchecked): GNB3, GNB5, GNB4, GNB1, GNB2, STK24, FAR1
